L14 contributes to early assembly of 60S ribosomal subunits
GO-CAM causal activity model. Organism: Saccharomyces cerevisiae S288C.
Gene products: RPL14A, RPL14B

Activities:
1. RNA binding, enabled by RPL14A [PMID 6337137]
   occurs in: nucleolus [PMID 29788267]
   part of: maturation of LSU-rRNA (part of ribosomal large subunit assembly) [PMID 29788267]
2. RNA binding, enabled by RPL14B [PMID 6337137]
   occurs in: nucleolus [PMID 29788267]
   part of: maturation of LSU-rRNA (part of ribosomal large subunit assembly) [PMID 29788267]